EC 1.11.1.6: catalase (BRENDA) (part 10 of 14)
Reaction: 2 H2O2

Subunits (continued):
- tetramer (4 * 80000, SDS-PAGE); Mycothermus thermophilus [Sutay Kocabas 2008]
- tetramer (4 * 82000, SDS-PAGE); Scedosporium boydii [Mina 2015]
- tetramer (4 * 84000, SDS-PAGE); Escherichia coli [Claiborne 1979]
- tetramer (4 * 85000, SDS-PAGE); Neurospora crassa [Jacob 1979a]
- tetramer (4 * 92000, SDS-PAGE); Aspergillus nidulans [Calera 2000]
- tetramer (4 * 97000, SDS-PAGE); Aspergillus niger [Kikuchi-Torii 1982]
- tetramer (subunit composition of different plants, overview); Helianthus annuus [Bailly 2004]
- tetramer (tetramer in solution); Mycothermus thermophilus [Sutay Kocabas 2009]
- tetramer 4 * 60000, SDS-PAGE for all three isoforms; Zea mays [Chandlee 1983]
- x * 33000, calculated including the putative signal peptide, x * 33000, SDS-PAGE of recombinant inactive form; Metallosphaera hakonensis [Ebara 2008]

Molecular weight:
- 110000 Da (about, gel filtration); Bifidobacterium asteroides [Hayashi 2013]
- 145000 Da (native polyacrylamide gel electrophoresis); Colwellia sp. [Hünken 2008]
- 150000 Da (gel filtration); Zavarzinia compransoris [Nies 1982]
- 150000 Da (native PAGE); Cereibacter sphaeroides [Terzenbach 1998]
- 154000 Da (gel filtration); Pyrobaculum calidifontis [Amo 2002]
- 160000 Da (gel filtration); Mycobacterium sp. [Ro 2003]
- 170000 Da (catalase-peroxidase); Penicillium simplicissimum [Fraaije 1996]
- 170000 Da (native polyacrylamide gel electrophoresis); Pibocella sp. [Hünken 2008]
- 178000 Da (gel filtration); Thermus brockianus [Thompson 2003]
- 183000 Da (gel filtration); Petroselinum crispum [Oztuerk 2007]
- 185000 Da (native polyacrylamide gel electrophoresis); Sulfitobacter sp. [Hünken 2008]
- 189000 Da (gel filtration); Rhodospirillum rubrum [Lee 2007]
- 190000 Da (gel filtration); Methanosarcina barkeri [Shima 1999]
- 200000 Da (gel filtration); Klebsiella pneumoniae [Mizobuchi 2003]
- 204000 Da (gel filtration); Bacillus sp. (in: Bacteria) [Ogawa 2004]
- 210000 Da (ultracentrifugation); Candida tropicalis [Yamada 1982]
- 220000 Da (gel filtration); Capra capra [Miyahara 1978]
- 223000 Da (gel filtration); Komagataella pastoris [Potapovich 2001]
- 225000 Da (sucrose density gradient centrifugation); Lens culinaris [Schiefer 1976]
- 227300 Da (TvC-II, gel filtration); Trigonopsis variabilis [Monti 2003]
- 228000 Da (gel filtration); Pseudomonas aeruginosa [Brown 1995]
- 229000 Da (gel filtration); Acinetobacter sp. YS0810 [Fu 2014]
- 230000 Da (gel filtration); Canis lupus familiaris, Vibrio rumoiensis, Bacillus sp. (in: Bacteria), Serratia marcescens [Nakamura 2000, Yumoto 2000, Wang 2008, Zeng 2011]
- 230000 Da (sucrose density gradient centrifugation); Cucurbita sp. [Yamaguchi 1984]
- 234000 Da (native enzyme, gel filtration); Oryza sativa [Ray 2012]
- 235000 Da (gel filtration); Beta vulgaris var. cicla [Dincer 2001]
- 236000 Da (gel filtration); Rhodobacter capsulatus [Hochman 1987]
- 240000 Da (PAGE); Bacillus subtilis [Shi 2008]
- 240000 Da (gel filtration); Halobacterium salinarum, Kloeckera sp., Vibrio vulnificus [Brown-Peterson 1995, Brown-Petersen 1993, Mozaffar 1986, Pei 2017]
- 244000 Da (gel filtration); Paracoccidioides brasiliensis [Chagas 2010]
- 247000 Da (gel filtration); Psychrobacter piscatorii [Kimoto 2012]
- 258000 Da (isoenzyme with optimum at pH 10.0, SDS-PAGE); Brassica oleracea [Tayefi-Nasrabadi 2008b]
- 260000 Da (gel filtration); Methanobrevibacter arboriphilus [Shima 2001]
- 280000 Da (gel filtration); Oceanobacillus oncorhynchi [Calandrelli 2008]
- 285000 Da (isoenzyme with optimum at pH 6.5, SDS-PAGE); Brassica oleracea [Tayefi-Nasrabadi 2008b]
- 308000 Da (isoenzyme with optimum at pH 4.5, SDS-PAGE); Brassica oleracea [Tayefi-Nasrabadi 2008b]
- 318000 Da (gel filtration); Rhodospirillum rubrum [Kang 2006]
- 320000 Da; Mesembryanthemum crystallinum, Gluconobacter oxydans, Mycothermus thermophilus [Niewiadomska 2008, Yamaguchi 2011, Yuzugullu 2013]
- 320000 Da (PAGE); Mycothermus thermophilus [Sutay Kocabas 2008]
- 320000 Da (sedimentation equilibrium analysis, gel filtration); Neurospora crassa [Jacob 1979a]
- 33000 x * 33000, calculated including the putative signal peptide, x * 33000, SDS-PAGE of recombinant inactive form; Metallosphaera hakonensis [Ebara 2008]
- 330000 Da (gel filtration); Thermoascus aurantiacus [Wang 1998]
- 33450 Da (4 * 33450, amino acid sequence calculation, 4 * 38000, SDS-PAGE); Pyrobaculum calidifontis [Amo 2002]
- 337000 Da (sedimentation equillibrium analysis); Escherichia coli [Claiborne 1979]
- 339000 Da (gel filtration); Capra capra [Chatterjee 1993]
- 360000 Da (native electrophoresis); Aspergillus nidulans [Calera 2000]
- 38000 Da (4 * 33450, amino acid sequence calculation, 4 * 38000, SDS-PAGE); Pyrobaculum calidifontis [Amo 2002]
- 385000 Da (sedimentation equilibrium analysis); Aspergillus niger [Kikuchi-Torii 1982]
- 42000 Da (x * 42000, SDS-PAGE); Phaseolus vulgaris, Medicago sativa [Tejera Garcia 2007]
- 42500 Da (4 * 42500, SDS-PAGE); Thermus brockianus [Thompson 2003]
- 460000 Da (gel filtration); Scedosporium boydii [Mina 2015]
- 48000 Da (and 59000, gel filtration); Phaseolus vulgaris, Medicago sativa [Tejera Garcia 2007]
- 51000 Da (4 * 51000, SDS-PAGE); Bacillus sp. (in: Bacteria) [Ogawa 2004]
- 54000 Da (4 * 54000, SDS-PAGE); Methanosarcina barkeri, Candida tropicalis, Lens culinaris [Shima 1999, Yamada 1982, Schiefer 1976]
- 54000 Da (4 * 61000, SDS-PAGE, 4 * 54000, calculated); Rhodospirillum rubrum [Lee 2007]
- 54000 Da (gel filtration); Ruegeria pomeroyi DSS-3 [Jeoung 2007]
- 54000 Da (x * 54000, SDS-PAGE); Oryza sativa [Mondal 2008]
- 54000 Da (x * 54000, recombinant His-tagged enzyme, SDS-PAGE); Enterococcus faecalis [Frankenberg 2002]
- 55000 Da (2 * 55000, SDS-PAGE); Bifidobacterium asteroides [Hayashi 2013]
- 55000 Da (4 * 55000, SDS-PAGE); Cucurbita sp. [Yamaguchi 1984]
- 56000 Da (4 * 56000, gel filtration); Bacillus sp. (in: Bacteria) [Wang 2008]
- 56000 Da (x * 56000, SDS-PAGE); Protaetia brevitarsis [Kim 2008]
- 56000 Da (x * 56000, calculated, x * 98.5, SDS-PAGE of fusion protein with maltose binding protein); Haliotis discus discus [Ekanayake 2008]
- 57000 Da (4 * 57000, SDS-PAGE); Pseudomonas aeruginosa [Brown 1995]
- 57000 Da (x * 57000, SDS-PAGE); Pisum sativum [Corpas 1999]
- 57300 Da (4 * 57300, SDS-PAGE); Vibrio rumoiensis [Yumoto 2000]
- 57440 Da (x * 57440, sequence calculation); Hydra vulgaris [Dash 2012]
- 57700 Da (4 * 57700, MALDI-TOF); Methanobrevibacter arboriphilus [Shima 2001]
- 57700 Da (x * 57700, calculated); Phytophthora nicotianae [Blackman 2008]
- 57900 Da (x * 57900, calculated); Phytophthora nicotianae [Blackman 2008]
- 58000 Da (4 * 58000, SDS-PAGE); Serratia marcescens [Zeng 2011]
- 58000 Da (x * 58000, recombinant isozyme Cat1.4, SDS-PAGE); Bacillus anthracis [Rahi 2011]
- 58400 Da (x * 58400, calculated); Phytophthora nicotianae [Blackman 2008]
- 58500 Da (4 * 58500, SDS-PAGE); Beta vulgaris var. cicla [Dincer 2001]
- 58500 Da (x * 58500, about, sequence calculation); Portunus trituberculatus [Chen 2012]
- 58860 Da (4x * 58860, sequence calculation); Eriocheir sinensis [Wang 2013]
- 59000 Da (4 * 59000, SDS-PAGE); Rhodobacter capsulatus, Psychrobacter piscatorii [Hochman 1987, Kimoto 2012]
- 59000 Da (and 48000, gel filtration); Phaseolus vulgaris, Medicago sativa [Tejera Garcia 2007]
- 60000 4 * 60000, SDS-PAGE for all three isoforms; Zea mays [Chandlee 1983]
- 60000 Da (4 * 60000, SDS-PAGE); Capra capra, Bacillus subtilis, Bos taurus [Miyahara 1978, Shi 2008, Purwar 2011]
- 60000 Da (x * 60000, SDS-PAGE); Homo sapiens [Shi 2007]
- 60000 Da (x * 84000, isoenzyme I, x * 60000, isoenzyme II, x * 80000, isoenzyme III, SDS-PAGE); Cytobacillus firmus [Hicks 1995]
- 60300 Da (4 * 60300, SDS-PAGE); Halobacterium salinarum [Brown-Petersen 1993]
- 61000 Da (4 * 61000, SDS-PAGE); Paracoccidioides brasiliensis [Chagas 2010]
- 61000 Da (4 * 61000, SDS-PAGE, 4 * 54000, calculated); Rhodospirillum rubrum [Lee 2007]
- 61000 Da (x * 61000, SDS-PAGE); Paracoccidioides brasiliensis [Moreira 2004]
- 62000 Da (4 * 62000, SDS-PAGE); Halobacterium salinarum, Kloeckera sp. [Brown-Peterson 1995, Mozaffar 1986]
- 62000 Da (x * 79000, + x* 74000, + x * 62000, higher molecular masses of subunits coincide with higher catalytic activity); Mesembryanthemum crystallinum [Niewiadomska 2008]
- 62900 Da (4 * 62900, TvC-II, SDS-PAGE); Trigonopsis variabilis [Monti 2003]
- 63000 Da (4 * 63000, SDS-PAGE); Canis lupus familiaris [Nakamura 2000]
- 68000 Da (1 * 75000 + 1 * 68000, SDS-PAGE); Cereibacter sphaeroides [Terzenbach 1998]
- 72000 Da (4 * 72000, SDS-PAGE); Oceanobacillus oncorhynchi [Calandrelli 2008]
- 74000 Da (4 * 74000, recombinant His-tagged catalase-A with bound heme cofactor, SDS-PAGE, 4 * 57000-58000, native enzyme); Oryza sativa [Ray 2012]
- 75000 Da (1 * 75000 + 1 * 68000, SDS-PAGE); Cereibacter sphaeroides [Terzenbach 1998]
- 75000 Da (2 * 75000, SDS-PAGE); Zavarzinia compransoris [Nies 1982]
- 79000 Da (4 * 79000, SDS-PAGE); Rhodospirillum rubrum [Kang 2006]
- 79000 Da (4 * 79000, wild-type and mutant enzymes, SDS-PAGE); Mycothermus thermophilus [Yuzugullu 2013]
- 79000 Da (x * 79000, + x* 74000, + x * 62000, higher molecular masses of subunits coincide with higher catalytic activity); Mesembryanthemum crystallinum [Niewiadomska 2008]
- 80000 Da; Neurospora crassa [Peraza 2002]
- 80000 Da (2 * 80000, SDS-PAGE); Mycobacterium sp. [Ro 2003]
- 80000 Da (4 * 80000, SDS-PAGE); Mycothermus thermophilus, Gluconobacter oxydans [Sutay Kocabas 2008, Yamaguchi 2011]
- 80000 Da (x * 84000, isoenzyme I, x * 60000, isoenzyme II, x * 80000, isoenzyme III, SDS-PAGE); Cytobacillus firmus [Hicks 1995]
- 80000 Da (x * 97000, SDS-PAGE of mature enzyme, x * 80000, SDS-PAGE of recombinant protein); Burkholderia cenocepacia [Charalabous 2007]
- 8300 Da (ring-like arrangement of six monomers, 6 * 7900 (SDS-PAGE), 6 * 8300 calculated); Ruegeria pomeroyi DSS-3 [Jeoung 2007]
- 83200 Da (x * 83200, SDS-PAGE); Frankia sp. R43 [Tavares 2003]
- 84000 Da (4 * 84000, SDS-PAGE); Escherichia coli [Claiborne 1979]
- 84000 Da (calculated from amino acid sequence); Paracoccidioides brasiliensis [Chagas 2008]
- 84000 Da (x * 84000, isoenzyme I, x * 60000, isoenzyme II, x * 80000, isoenzyme III, SDS-PAGE); Cytobacillus firmus [Hicks 1995]
- 85000 Da (4 * 85000, SDS-PAGE); Neurospora crassa [Jacob 1979a]
- 85000 Da (catalase-peroxidase, 2 * 85000, SDS-PAGE); Penicillium simplicissimum [Fraaije 1996]
- 92000 Da (2 * 92000, SDS-PAGE); Klebsiella pneumoniae [Mizobuchi 2003]
- 92000 Da (4 * 92000, SDS-PAGE); Aspergillus nidulans [Calera 2000]
- 97000 Da (4 * 97000, SDS-PAGE); Aspergillus niger [Kikuchi-Torii 1982]
- 97000 Da (x * 97000, SDS-PAGE of mature enzyme, x * 80000, SDS-PAGE of recombinant protein); Burkholderia cenocepacia [Charalabous 2007]

pH optimum:
- the apparent pH optimum is the intersection of the optimum for binding, 7.0, and the optimum for activity, 5.8; Escherichia coli [Moore 2008a]
- 10 (optimum of third isoform); Brassica oleracea var. gongylodes [Tayefi-Nasrabadi 2008a]
- 10 (there are three isoenzymes with pH-optima at 4.5, 6.5, and 10.0); Brassica oleracea [Tayefi-Nasrabadi 2008b]
- 10.5; Haliotis discus discus [Ekanayake 2008]
- 10.5 (highest specific activity); Ruegeria pomeroyi DSS-3 [Jeoung 2007]
- 10.5 (isoenzyme HPII, second pH-optimum); Escherichia coli [Meir 1985]
- 11; Acinetobacter sp. YS0810 [Fu 2014]
- 12; Bacillus subtilis [Yu 2016]
- 4 (peroxidase activity); Mycobacterium sp. [Ro 2003]
- 4.5 (optimum of first isoform); Brassica oleracea var. gongylodes [Tayefi-Nasrabadi 2008a]
- 4.5 (there are three isoenzymes with pH-optima at 4.5, 6.5, and 10.0); Brassica oleracea [Tayefi-Nasrabadi 2008b]
- 4.75 (isoform Cat-2, peroxidase activity); Neurospora crassa [Peraza 2002]
- 5 (aasay at, peroxidase activity); Escherichia coli [Varnado 2004]
- 5-10 (broad optimum); Psychrobacter piscatorii [Kimoto 2012]
- 5-9; Rhodospirillum rubrum [Kang 2006]
- 5.2-7.8; Capra capra [Chatterjee 1993]
- 5.5-10 (no sharp optimum); Micrococcus luteus, Rhodospirillum rubrum [Nadler 1986]
- 5.5-6 (both catalase and peroxidase activity); Burkholderia cenocepacia [Charalabous 2007]
- 6; Bacillus subtilis [Shi 2008]
- 6-10; Vibrio rumoiensis, Cereibacter sphaeroides, Thermoascus aurantiacus [Yumoto 2000, Terzenbach 1998, Wang 1998]
- 6-10 (broad optimum); Oryza sativa [Ray 2012]
- 6-6.5; Escherichia coli, Rhodobacter capsulatus [Nadler 1986]
- 6-8; Beta vulgaris var. cicla [Dincer 2001]
- 6-9; Candida tropicalis [Yamada 1982]
- 6-9 (broad optimum); Xanthomonas campestris [Chauvatcharin 2003]
- 6.25 (isoform Cat-2, catalase activity); Neurospora crassa [Peraza 2002]
- 6.4 (catalase-peroxidase enzyme); Penicillium simplicissimum [Fraaije 1996]
- 6.5; Zavarzinia compransoris, Bifidobacterium asteroides [Nies 1982, Hayashi 2013]
- 6.5 (assay at); Bombyx mori [Nabizadeh 2011]
- 6.5 (catalase activity); Halobacterium salinarum [Brown-Petersen 1993]
- 6.5 (optimal activity below pH 6.5); Cytobacillus firmus [Hicks 1995]
- 6.5 (optimum of second isoform); Brassica oleracea var. gongylodes [Tayefi-Nasrabadi 2008a]
- 6.5 (peroxidatic activity); Escherichia coli [Claiborne 1979]
- 6.5 (there are three isoenzymes with pH-optima at 4.5, 6.5, and 10.0); Brassica oleracea [Tayefi-Nasrabadi 2008b]
- 6.7-7; Komagataella pastoris [Potapovich 2001]
- 6.8 (assay at, native PAGE); Frankia sp. R43 [Tavares 2003]
- 6.8 (isoenzyme HPII, first pH-optimum); Escherichia coli [Meir 1985]
- 6.8-7.5; Homo sapiens [Aebi 1984, Aebi 1983]
- 7; Halobacterium salinarum, Capra capra, Protaetia brevitarsis, Vigna mungo, Pigmentiphaga sp. DL-8 [Brown-Peterson 1995, Miyahara 1978, Kim 2008, Kandukuri 2012, Dong 2015]
- 7 (Eupergit C-immobilized enzyme); Bos taurus [Alptekin 2010]
- 7 (assay at); Mycothermus thermophilus, Bacillus anthracis, Bos taurus [Yuzugullu 2013, Rahi 2011, Krych 2013]
- 7 (assay at, catalase activity); Escherichia coli [Varnado 2004]
- 7 (assay at, colorimetric method); Frankia sp. R43 [Tavares 2003]
- 7 (both catalase and phenol oxidase activities); Mycothermus thermophilus [Sutay Kocabas 2008]
- 7 (catalase activity); Mycobacterium sp. [Ro 2003]
- 7 (free enzyme and immobilized enzyme on nanoparticles); Aspergillus niger [Preety 2014]
- 7 (in 10 mM phosphate buffered saline); Talaromyces piceae [Eremin 2008]
- 7 (optimum for the extracellular enzyme); Penicillium cyclopium [Fiedurek 2003]
- 7 (sharp optimum); Lens culinaris [Schiefer 1976]
- 7-10 (peroxidase and catalase activities); Bacillus sp. (in: Bacteria) [Ogawa 2004]
- 7-9; Serratia marcescens [Zeng 2011]
- 7-9.5; Pseudomonas aeruginosa [Brown 1995]
- 7.2; Kloeckera sp. [Mozaffar 1986]
- 7.4 (assay at); Talaromyces piceae, Bos taurus [Eremin 2004, Purwar 2011]
- 7.5; Rhodospirillum rubrum, Paracoccus denitrificans, Vibrio vulnificus [Lee 2007, Hilbers 2013, Pei 2017]
- 7.5 (assay at); Escherichia coli, Jatropha curcas [Andre 2013, Soares 2016]
- 7.5 (catalatic activity); Escherichia coli [Claiborne 1979]
- 7.5 (free and immobilized catalase onto controlled pore glass); Bos taurus [Alptekin 2009]
- 7.5 (free enzyme); Bos taurus [Alptekin 2010]
- 7.5 (immobilized enzyme); Bos taurus [Tuekel 2013]
- 7.5 (peroxidase activity); Halobacterium salinarum [Brown-Petersen 1993]
- 8; Thermus brockianus [Thompson 2003]
- 8 (assay at); Trigonopsis variabilis [Monti 2003]
- 8 (both wild-type and mutant S2W); Anopheles gambiae [DeJong 2007]
- 8 (isoenzyme I); Cytobacillus firmus [Hicks 1995]
- 8-10.5 (isoenzyme II); Cytobacillus firmus [Hicks 1995]
- 9; Oceanobacillus oncorhynchi [Calandrelli 2008]
- 9.5 (in glycine-NaOH buffer, at 70°C); Pyrobaculum calidifontis [Amo 2002]

References:
[Peraza 2002] Peraza, L.; Hansberg, W. Neurospora crassa catalases, singlet oxygen and cell differentiation (2002), Biol. Chem., 383, 569-575.
[Potapovich 2001] Potapovich, M.V.; Eryomin, A.N.; Artzukevich, I.M.; Chernikevich, I.P.; Metelitza, D.I. Isolation, purification, and characterization of catalase from the methylotrophic yeast Pichia pastoris (2001), Biochemistry (Moscow), 66, 646-657.
[Shima 2001] Shima, S.; Sordel-Klippert, M.; Brioukhanov, A.; Netruspv, A.; Lindner, D.; Thauer, R.K. Characterization of a heme-dependent catalase from Methanobrevibacter arboriphilus (2001), Appl. Environ. Microbiol., 67, 3041-3045.
[Dincer 2001] Dincer, A.; Aydemir, T. Purification and characterization of catalase from chard (Beta vulgaris var. cicla) (2001), J. Enzyme Inhib., 16, 165-175.
[Nakamura 2000] Nakamura, K.; Watanabe, M.; Sasaki, Y.; Ikeda, T. Purification and characterization of liver catalase in acatalasemic beagle dog: comparison with normal dog liver catalase (2000), Int. J. Biochem. Cell Biol., 32, 89-98.
[Calera 2000] Calera, J.A.; Sanchez-Weatherby, J.; Lopez-Medrano, R.; Leal, F. Distinctive properties of the catalase B of Aspergillus nidulans (2000), FEBS Lett., 475, 117-120.
[Yumoto 2000] Yumoto, I.; Ichihashi, D.; Iwata, H.; Istokovics, A.; Ichise, N.; Matsuyama, H.; Okuyama, H.; Kawasaki, K. Purification and characterization of a catalase from the facultatively psychrophilic bacterium Vibrio rumoiensis S-1T exhibiting high catalyse activity (2000), J. Bacteriol., 182, 1903-1909.
[Shima 1999] Shima, S.; Netrusov, A.; Sordel, M.; Wicke, M.; Hartmann, G.C.; Thauer, R.K. Purification, characterization, and primary structure of a monofunctional catalase from Methanosarcina barkeri (1999), Arch. Microbiol., 171, 317-323.
[Corpas 1999] Corpas, F.J.; Palma, J.M.; Sandalio, L.M.; Lopez-Huertas, E.; Romero-Puertas, M.C.; Barroso, J.B.; Del Rio, L.A. Purification of catalase from pea leaf peroxisomes: identification of five different isoforms (1999), Free Radic. Res., 31, S235-241.
[Terzenbach 1998] Terzenbach, D.P.; Blaut, M. Purification and characterization of a catalase from the nonsulfur phototrophic bacterium Rhodobacter sphaeroides ATH 2.4.1 and its role in the oxidative stress response (1998), Arch. Microbiol., 169, 503-508.
[Fraaije 1996] Fraaije, M.W.; Roubroeks, H.P.; Hagen, W.R.; Van Berkel, W.J. Purification and characterization of an intracellular catalase-peroxidase from Penicillium simplicissimum (1996), Eur. J. Biochem., 235, 192-198.
[Brown-Peterson 1995] Brown-Peterson, N.J.; Salin, M.L. Purification and characterization of a mesohalic catalase from the halophilic bacterium Halobacterium halobium (1995), J. Bacteriol., 177, 378-384.
[Hicks 1995] Hicks, D.B. Purification of three catalase isoenzymes from facultatively alkaliphilic Bacillus firmus OF4 (1995), Biochim. Biophys. Acta, 1229, 347-355.
[Chatterjee 1993] Chatterjee, U.; Sanwal, G.G. Purification and characterization of catalase from goat (Capra capra) lung (1993), Mol. Cell. Biochem., 126, 125-133.
[Brown-Petersen 1993] Brown-Petersen, N.J.; Salin, M.L. Purification of a catalase-peroxidase from Halobacterium halobium: Characterization of some unique properties of the halophilic enzyme (1993), J. Bacteriol., 175, 4197-4202.
[Hochman 1987] Hochman, A.; Shemesh, A. Purification and characterization of a catalase-peroxidase from the photosynthetic bacterium Rhodopseudomonas capsulata (1987), J. Biol. Chem., 262, 6871-6876.
[Mozaffar 1986] Mozaffar, S.; Ueda, M.; Kitatsuji, K.; Shimizu, S.; Osumi, M.; Tanaka, A. Properties of catalase purified from a methanol-grown yeast, Kloeckera sp. 2201 (1986), Eur. J. Biochem., 155, 527-531.
[Nadler 1986] Nadler, V.; Goldberg, I.; Hochman, A. Comparative study of bacterial catalases (1986), Biochim. Biophys. Acta, 882, 234-241.
[Meir 1985] Meir, E.; Yagil, E. Further characterization of the two catalses Escherichia coli (1985), Curr. Microbiol., 12, 315-320.
[Yamaguchi 1984] Yamaguchi, J.; Nishimura, M. Purification of glyoxysomal catalase and immunochemical comparison of glyoxysomal and leaf peroxisomal catalase in germinating pumpkin cotyledons (1984), Plant Physiol., 74, 261-267.
[Aebi 1984] Aebi, H.E. Catalase in vitro (1984), Methods Enzymol., 105, 121-126.
[Aebi 1983] Aebi, H.E. Catalase. Hydrogen-peroxide:hydrogen-peroxide oxidoreductase E.C. 1.11.1.6 (1983), Methods Enzym. Anal. , 3rd Ed. (Bergmeyer, H. U. , ed. ), 3, 373-386.
[Chandlee 1983] Chandlee, J.M.; Tsaftaris, A.S.; Scandalios, J.G. Purification and partial characterization of three genetically defined catalases of maize (1983), Plant Sci. Lett., 29, 117-131.
[Kikuchi-Torii 1982] Kikuchi-Torii, K.; Hayashi, S.; Nakamoto, H. Properties of Aspergillus niger catalase (1982), J. Biochem., 92, 1449-1456.
[Yamada 1982] Yamada, T.; Tanaka, A.; Fukui, S. Properties of catalase purified from whole cells and peroxisomes of n-alkane-grown Candida tropicalis (1982), Eur. J. Biochem., 125, 517-521.
[Nies 1982] Nies, D.; Schlegel, H.G. Catalase form Comamonas compransoris (1982), J. Gen. Appl. Microbiol., 28, 311-319.
[Claiborne 1979] Claiborne, A.; Fridovich, I. Purification of the o-dianisidine peroxidase from Escherichia coli B: Physicochemical characterization and analysis of its dual catalatic and peroxidatic activities (1979), J. Biol. Chem., 254, 4245-4252.
[Jacob 1979a] Jacob, G.S.; Orme-Johnson, W.H. Catalase of Neurospora crassa. 1. Induction, purification, and physical properties (1979), Biochemistry, 18, 2967-2974.
[Miyahara 1978] Miyahara, T.; Takeda, A.; Hachimori, A.; Samejima, T. On the heterogeneity of catalase from goat liver. Purification and characterization (1978), J. Biochem., 84, 1267-1276.
[Schiefer 1976] Schiefer, S.; Teifel, W.; Kindl, H. Plant microbody proteins, I. Purification and characterization of catalase from leaves of Lens culinaris (1976), Hoppe-Seyler's Z. Physiol. Chem., 357, 163-175.
[Fiedurek 2003] Fiedurek, J.; Gromada, A.; Slomka, A.; Kornilowicz-Kowalska, T.; Kurek, E.; Melke, J. Catalase activity in arctic microfungi grown at different temperatures (2003), Acta Biol. Hung., 54, 105-112.
[Eremin 2004] Eremin, A.N.; Makarenko, M.V.; Drozhdenyuk, A.P.; Moroz, I.V.; Mikhailova, R.V. Precipitated, coprecipitated, and carbon-mineral sorbents for isolation of extracellular catalase from Penicillium piceum F-648 (2004), Appl. Biochem. Microbiol., 40, 433-440.
[Varnado 2004] Varnado, C.L.; Hertwig, K.M.; Thomas, R.; Roberts, J.K.; Goodwin, D.C. Properties of a novel periplasmic catalase-peroxidase from Escherichia coli O157:H7 (2004), Arch. Biochem. Biophys., 421, 166-174.
[Ogawa 2004] Ogawa, J.; Sulistyaningdyah, W.T.; Li, Q.S.; Tanaka, H.; Xie, S.X.; Kano, K.; Ikeda, T.; Shimizu, S. Two extracellular proteins with alkaline peroxidase activity, a novel cytochrome c and a catalase-peroxidase, from Bacillus sp. No.13 (2004), Biochim. Biophys. Acta, 1699, 65-75.
[Thompson 2003] Thompson, V.S.; Schaller, K.D.; Apel, W.A. Purification and characterization of a novel thermo-alkali-stable catalase from Thermus brockianus (2003), Biotechnol. Prog., 19, 1292-1299.
[Chauvatcharin 2003] Chauvatcharin, N.; Vattanaviboon, P.; Switala, J.; Loewen, P.C.; Mongkolsuk, S. Cloning and characterization of katA, encoding the major monofunctional catalase from Xanthomonas campestris pv. phaseoli and characterization of the encoded catalase KatA (2003), Curr. Microbiol., 46, 83-87.
[Monti 2003] Monti, D.; Baldaro, E.; Riva, S. Separation and characterization of two catalase activities isolated from the yeast Trigonopsis variabilis (2003), Enzyme Microb. Technol., 32, 596-605.
[Ro 2003] Ro, Y.T.; Lee, H.I.; Kim, E.J.; Koo, J.H.; Kim, E.; Kim, Y.M. Purification, characterization, and physiological response of a catalase-peroxidase in Mycobacterium sp. strain JC1 DSM 3803 grown on methanol (2003), FEMS Microbiol. Lett., 226, 397-403.
[Amo 2002] Amo, T.; Atomi, H.; Imanaka, T. Unique presence of a manganese catalase in a hyperthermophilic archaeon, Pyrobaculum calidifontis VA1 (2002), J. Bacteriol., 184, 3305-3312.
[Frankenberg 2002] Frankenberg, L.; Brugna, M.; Hederstedt, L. Enterococcus faecalis heme-dependent catalase (2002), J. Bacteriol., 184, 6351-6356.
[Mizobuchi 2003] Mizobuchi, N.; Yokoigawa, K.; Harumoto, T.; Fujisawa, H.; Takagi, Y. Catalase is the bacteria-derived detoxifying substance against Paramecia-killing toxin in wheat grass powder infusion (2003), J. Eukaryot. Microbiol., 50, 299-303.
[Bailly 2004] Bailly, C.; Leymarie, J.; Lehner, A.; Rousseau, S.; Come, D.; Corbineau, F. Catalase activity and expression in developing sunflower seeds as related to drying (2004), J. Exp. Bot., 55, 475-483.
[Tavares 2003] Tavares, F.; Bernardo, L.; Sellstedt, A. Identification and expression studies of a catalase and a bifunctional catalase-peroxidase in Frankia strain R43 (2003), Plant Soil, 254, 75-81.
[Moreira 2004] Moreira, S.F.; Bailao, A.M.; Barbosa, M.S.; Jesuino, R.S.; Felipe, M.S.; Pereira, M.; de Almeida Soares, C.M. Monofunctional catalase P of Paracoccidioides brasiliensis: identification, characterization, molecular cloning and expression analysis (2004), Yeast, 21, 173-182.
[Brown 1995] Brown, S.M.; Howell, M.L.; Vasil, M.L.; et al. Cloning and characterization of the katB gene of Pseudomonas aeruginosa encoding a hydrogen peroxide-inducible catalase: purification of KatB, cellular localization, and demonstration that it is essential for optimal resistance to hydrogen peroxide (1995), J. Bacteriol., 177, 6536-6544.
[Kang 2006] Kang, Y.S.; Lee, D.H.; Yoon, B.J.; Oh, D.C. Purification and characterization of a catalase from photosynthetic bacterium Rhodospirillum rubrum S1 grown under anaerobic conditions (2006), J. Microbiol., 44, 185-191.
[Tayefi-Nasrabadi 2008a] Tayefi-Nasrabadi, H. Catalytic properties of three catalases from kohlrabi (Brassica oleracea gongylodes) (2008), Afr. J. Biotechnol., 7, 472-475.
[Sutay Kocabas 2008] Sutay Kocabas, D.; Bakir, U.; Phillips, S.E.; McPherson, M.J.; Ogel, Z.B. Purification, characterization, and identification of a novel bifunctional catalase-phenol oxidase from Scytalidium thermophilum (2008), Appl. Microbiol. Biotechnol., 79, 407-415.
[Moore 2008a] Moore, R.L.; Powell, L.J.; Goodwin, D.C. The kinetic properties producing the perfunctory pH profiles of catalase-peroxidases (2008), Biochim. Biophys. Acta, 1784, 900-907.
[Shi 2008] Shi, X.; Feng, M.; Zhao, Y.; Guo, X.; Zhou, P. Overexpression, purification and characterization of a recombinant secretary catalase from Bacillus subtilis (2008), Biotechnol. Lett., 30, 181-186.
[Mondal 2008] Mondal, P.; Ray, M.; Kar, M.; Sabat, S.C. Molecular identification and properties of a light-insensitive rice catalase-B expressed in E. coli (2008), Biotechnol. Lett., 30, 563-568.
[Kim 2008] Kim, B.Y.; Kim, H.J.; Lee, K.S.; Seo, S.J.; Jin, B.R. Catalase from the white-spotted flower chafer, Protaetia brevitarsis: cDNA sequence, expression, and functional characterization (2008), Comp. Biochem. Physiol. B, 149, 183-190.
[Charalabous 2007] Charalabous, P.; Risk, J.M.; Jenkins, R.; Birss, A.J.; Hart, C.A.; Smalley, J.W. Characterization of a bifunctional catalase-peroxidase of Burkholderia cenocepacia (2007), FEMS Immunol. Med. Microbiol., 50, 37-44.
[Ekanayake 2008] Ekanayake, P.M.; De Zoysa, M.; Kang, H.S.; Wan, Q.; Jee, Y.; Lee, Y.H.; Kim, S.J.; Lee, J. Cloning, characterization and tissue expression of disk abalone (Haliotis discus discus) catalase (2008), Fish Shellfish Immunol., 24, 267-278.
[Lee 2007] Lee, D.H.; Oh, D.C.; Oh, Y.S.; Malinverni, J.C.; Kukor, J.J.; Kahng, H.Y. Cloning and characterization of monofunctional catalase from photosynthetic bacterium Rhodospirillum rubrum S1 (2007), J. Microbiol. Biotechnol., 17, 1460-1468.
[Blackman 2008] Blackman, L.M.; Hardham, A.R. Regulation of catalase activity and gene expression during Phytophthora nicotianae development and infection of tobacco (2008), Mol. Plant Pathol., 9, 495-510.
[Tejera Garcia 2007] Tejera Garcia, N.A.; Iribarne, C.; Palma, F.; Lluch, C. Inhibition of the catalase activity from Phaseolus vulgaris and Medicago sativa by sodium chloride (2007), Plant Physiol. Biochem., 45, 535-541.
[Niewiadomska 2008] Niewiadomska, E.; Miszalski, Z. Partial characterization and expression of leaf catalase in the CAM-inducible halophyte Mesembryanthemum crystallinum L. (2008), Plant Physiol. Biochem., 46, 421-427.
[Oztuerk 2007] Oztuerk, L.; Buelbuel, M.; Elmastas, M.; Ciftci, M. Purification and some kinetic properties of catalase from parsley (Petroselinum hortense Hoffm., Apiaceae) leaves (2007), Prep. Biochem. Biotechnol., 37, 229-238.
[DeJong 2007] DeJong, R.J.; Miller, L.M.; Molina-Cruz, A.; Gupta, L.; Kumar, S.; Barillas-Mury, C. Reactive oxygen species detoxification by catalase is a major determinant of fecundity in the mosquito Anopheles gambiae (2007), Proc. Natl. Acad. Sci. USA, 104, 2121-2126.
[Shi 2007] Shi, X.L.; Feng, M.Q.; Shi, J.; Shi, Z.H.; Zhong, J.; Zhou, P. High-level expression and purification of recombinant human catalase in Pichia pastoris (2007), Protein Expr. Purif., 54, 24-29.
[Ebara 2008] Ebara, S.; Shigemori, Y. Alkali-tolerant high-activity catalase from a thermophilic bacterium and its overexpression in Escherichia coli (2008), Protein Expr. Purif., 57, 255-260.
[Sutay Kocabas 2009] Sutay Kocabas, D.; Pearson, A.R.; Phillips, S.E.; Bakir, U.; Ogel, Z.B.; McPherson, M.J.; Trinh, C.H. Crystallization and preliminary X-ray analysis of a bifunctional catalase-phenol oxidase from Scytalidium thermophilum (2009), Acta Crystallogr. Sect. F, 65, 486-488.
[Eremin 2008] Eremin, A.; Moroz, I.; Mikhailova, R. Use of cadmium hydroxide gel for isolation of extracellular catalases from Penicillium piceum and characterization of purified enzymes (2008), Appl. Biochem. Microbiol., 44, 590-599.
[Wang 2008] Wang, W.; Sun, M.; Liu, W.; Zhang, B. Purification and characterization of a psychrophilic catalase from Antarctic Bacillus (2008), Can. J. Microbiol., 54, 823-828.
[Chagas 2008] Chagas, R.F.; Bailao, A.M.; Pereira, M.; Winters, M.S.; Smullian, A.G.; Deepe, G.S.; de Almeida Soares, C.M. The catalases of Paracoccidioides brasiliensis are differentially regulated: protein activity and transcript analysis (2008), Fungal Genet. Biol., 45, 1470-1478.
[Tayefi-Nasrabadi 2008b] Tayefi-Nasrabadi, H. Some biochemical properties of catalase from kohlrabi (Brassica oleracea gongylodes) (2008), J. Biol. Sci., 8, 649-653.
[Jeoung 2007] Jeoung, J.H.; Pippig, D.A.; Martins, B.M.; Wagener, N.; Dobbek, H. HTHP: a novel class of hexameric, tyrosine-coordinated heme proteins (2007), J. Mol. Biol., 368, 1122-1131.
[Alptekin 2009] Alptekin, O.; Tuekel, S.; Yildirim, D.; Alagoez, D. Characterization and properties of catalase immobilized onto controlled pore glass and its application in batch and plug-flow type reactors (2009), J. Mol. Catal. B, 58, 124-131.
[Hünken 2008] Hünken, M.; Harder, J.; Kirst, G.O. Epiphytic bacteria on the Antarctic ice diatom Amphiprora kufferathii Manguin cleave hydrogen peroxide produced during algal photosynthesis (2008), Plant Biol., 10, 519-526.
[Calandrelli 2008] Calandrelli, V.; Gambacorta, A.; Romano, I.; Carratore, V.; Lama, L. A novel thermo-alkali stable catalase-peroxidase from Oceanobacillus oncorhynchi subsp. incaldaniensis: Purification and characterization (2008), World J. Microbiol. Biotechnol., 24, 2269-2275.
[Zeng 2011] Zeng, H.W.; Cai, Y.J.; Liao, X.R.; Zhang, F.; Zhang, D.B. Production, characterization, cloning and sequence analysis of a monofunctional catalase from Serratia marcescens SYBC08 (2011), J. Basic Microbiol., 51, 205-214.
[Chagas 2010] Chagas, R.F.; Bailao, A.M.; Fernandes, K.F.; Winters, M.S.; Pereira, M.; Soares, C.M. Purification of Paracoccidioides brasiliensis catalase P: subsequent kinetic and stability studies (2010), J. Biochem., 147, 345-351.
[Yamaguchi 2011] Yamaguchi, H.; Sugiyama, K.; Hosoya, M.; Takahashi, S.; Nakayama, T. Gene cloning and biochemical characterization of a catalase from Gluconobacter oxydans (2011), J. Biosci. Bioeng., 111, 522-527.
[Alptekin 2010] Alptekin, O.; Tuekel, S.; Yildirim, D.; Alagoez, D. Immobilization of catalase onto Eupergit C and its characterization (2010), J. Mol. Catal. B, 64, 177-183.
[Yuzugullu 2013] Yuzugullu, Y.; Trinh, C.H.; Fairhurst, L.; Ogel, Z.B.; McPherson, M.J.; Pearson, A.R. Investigating the active centre of the Scytalidium thermophilum catalase (2013), Acta Crystallogr. Sect. D, 69, 369-375.
[Preety 2014] Preety, S.C.; Hooda, V. Immobilization and kinetics of catalase on calcium carbonate nanoparticles attached epoxy support (2014), Appl. Biochem. Biotechnol., 172, 115-130.
[Rahi 2011] Rahi, A.; Rehan, M.; Garg, R.; Tripathi, D.; Lynn, A.M.; Bhatnagar, R. Enzymatic characterization of catalase from Bacillus anthracis and prediction of critical residues using information theoretic measure of relative entropy (2011), Biochem. Biophys. Res. Commun., 411, 88-95.
[Purwar 2011] Purwar, N.; McGarry, J.M.; Kostera, J.; Pacheco, A.A.; Schmidt, M. Interaction of nitric oxide with catalase: structural and kinetic analysis (2011), Biochemistry, 50, 4491-4503.
[Hilbers 2013] Hilbers, F.; von der Hocht, I.; Ludwig, B.; Michel, H. True wild type and recombinant wild type cytochrome c oxidase from Paracoccus denitrificans show a 20-fold difference in their catalase activity (2013), Biochim. Biophys. Acta, 1827, 319-327.
[Dash 2012] Dash, B.; Phillips, T.D. Molecular characterization of a catalase from Hydra vulgaris (2012), Gene, 501, 144-152.
[Krych 2013] Krych, J.; Gebicka, L. Catalase is inhibited by flavonoids (2013), Int. J. Biol. Macromol., 58, 148-153.
[Wang 2013] Wang, M.; Wang, L.; Zhou, Z.; Gao, Y.; Wang, L.; Shi, X.; Gai, Y.; Mu, C.; Song, L. The molecular characterization of a catalase from Chinese mitten crab Eriocheir sinensis (2013), Int. J. Immunogenet., 40, 230-240.
[Kimoto 2012] Kimoto, H.; Yoshimune, K.; Matsuyma, H.; Yumoto, I. Characterization of catalase from psychrotolerant Psychrobacter piscatorii T-3 exhibiting high catalase activity (2012), Int. J. Mol. Sci., 13, 1733-1746.
[Ray 2012] Ray, M.; Mishra, P.; Das, P.; Sabat, S.C. Expression and purification of soluble bio-active rice plant catalase-A from recombinant Escherichia coli (2012), J. Biotechnol., 157, 12-19.
[Kandukuri 2012] Kandukuri, S.S.; Noor, A.; Ranjini, S.S.; Vijayalakshmi, M.A. Purification and characterization of catalase from sprouted black gram (Vigna mungo) seeds (2012), J. Chromatogr. B, 889-890, 50-54.
[Tuekel 2013] Tuekel, S.; Huerrem, F.; Yildirim, D.; Alptekin, A. Preparation of crosslinked enzyme aggregates (CLEA) of catalase and its characterization (2013), J. Mol. Catal. B, 97, 252-257.
[Nabizadeh 2011] Nabizadeh, P.; Jagadeesh Kumar, T. Fat body catalase activity as a biochemical index for the recognition of thermotolerant breeds of mulberry silkworm, Bombyx mori L. (2011), J. Therm. Biol., 36, 1-6.
[Hayashi 2013] Hayashi, K.; Maekawa, I.; Tanaka, K.; Ijyuin, S.; Shiwa, Y.; Suzuki, I.; Niimura, Y.; Kawasaki, S. Purification and characterization of oxygen-inducible haem catalase from oxygen-tolerant Bifidobacterium asteroides (2013), Microbiology, 159, 89-95.
[Chen 2012] Chen, P.; Li, J.; Liu, P.; Gao, B.; Wang, Q.; Li, J. cDNA cloning, characterization and expression analysis of catalase in swimming crab Portunus trituberculatus: cDNA cloning and expression analysis of catalase gene of Portunus trituberculatus (2012), Mol. Biol. Rep., 39, 9979-9987.
[Andre 2013] Andre, C.; Kim, S.W.; Yu, X.H.; Shanklin, J. Fusing catalase to an alkane-producing enzyme maintains enzymatic activity by converting the inhibitory byproduct H2O2 to the cosubstrate O2 (2013), Proc. Natl. Acad. Sci. USA, 110, 3191-3196.
[Pei 2017] Pei, J.; Wang, H.; Wu, L.; Xia, S.; Xu, C.; Zheng, B.; Li, T.; Jiang, Y. Biochemical characterization of a catalase from Vibrio vulnificus, a pathogen that causes gastroenteritis (2017), Acta Biochim. Pol., 64, 543-549 .
[Fu 2014] Fu, X.; Wang, W.; Hao, J.; Zhu, X.; Sun, M. Purification and characterization of catalase from marine bacterium Acinetobacter sp. YS0810 (2014), BioMed Res. Int., 2014, 409626 .
[Yu 2016] Yu, Z.; Zheng, H.; Zhao, X.; Li, S.; Xu, J.; Song, H. High level extracellular production of a recombinant alkaline catalase in E. coli BL21 under ethanol stress and its application in hydrogen peroxide removal after cotton fabrics bleaching (2016), Biores. Technol., 214, 303-310 .
[Mina 2015] Mina, S.; Marot-Leblond, A.; Cimon, B.; Fleury, M.J.; Larcher, G.; Bouchara, J.P.; Robert, R. Purification and characterization of a mycelial catalase from Scedosporium boydii, a useful tool for specific antibody detection in patients with cystic fibrosis (2015), Clin. Vaccine Immunol., 22, 37-45 .
[Wang 1998] Wang, H.; Tokusige, Y.; Shinoyama, H.; Fujii, T.; Urakami, T. Purification and characterization of a thermostable catalase from culture broth of Thermoascus aurantiacus (1998), J. Ferment. Bioeng., 85, 169-173 .
[Dong 2015] Dong, W.; Hou, Y.; Li, S.; Wang, F.; Zhou, J.; Li, Z.; Wang, Y.; Huang, F.; Fu, L.; Huang, Y.; Cui, Z. Purification, cloning, expression, and biochemical characterization of a monofunctional catalase, KatP, from Pigmentiphaga sp. DL-8 (2015), Protein Expr. Purif., 108, 54-61 .
[Soares 2016] Soares, A.; Oliveira, J.; Gondim, D.; Domingues, D.; Machado, O.; Jacinto, T. Assessment of stress-related enzymes in response to either exogenous salicylic acid or methyl jasmonate in Jatropha curcas L. leaves, an attractive plant to produce biofuel (2016), South Afr. J. Bot., 105, 163-168 .